# Epo (erythropoietin)

Organism: Mus musculus
Source: TRRUST v2
Content: regulatory links found by sentence-based text mining and checked by hand

Activated targets (1):
- Osm (oncostatin M): PMID 8605875
